A human gene variant entry

## Variations
  mutations; OmimVar: 604124

## Networks
  Double-strand break repair (nt06506)

## Diseases
  Seckel syndrome (H00992)

The variant described above: CtIP mutation
KEGG variant 5932v1, Homo sapiens
Type: Loss of function
Gene: RBBP8  RB binding protein 8, endonuclease

## References
  Qvist P et al. CtIP Mutations Cause Seckel and Jawad Syndromes. PLoS Genet 7:e1002310 (2011) PMID:21998596
